Insulin receptor signaling (C. elegans) ( Insulin receptor signaling (C. elegans) )

Organism: Caenorhabditis elegans
Source: INOH (Pathway Commons 12) MI0033964; GO: insulin receptor signaling pathway (GO:0008286)

References, PMID: 17988211, 18226095, 19159343

Child pathways:
- AKT(PKB)-FOXO signaling ( Insulin receptor signaling (C. elegans) )
- AKT(PKB)-TOR signaling ( Insulin receptor signaling (C. elegans) )

Steps, following the curated links (steps without a link are placed after those that make their inputs):

Reaction 1: Binding
INS1 [extracellular] + DAF-2 {form 2} [integral component of plasma membrane] → INS1:DAF-2 [plasma membrane]
Where:
  INS1 = complex of INS1A, INS1B
  DAF-2 {form 2} = complex of DAF-2, DAF-2
  INS1:DAF-2 = complex of INS1, DAF-2 {form 2}
References, PMID: 16899554, 18226095, 19159343
Followed by: step 2

Reaction 2: Autophosphorylation
DAF-2 {form 2} → DAF-2 {form 1}
Takes place in: integral component of plasma membrane
Where:
  DAF-2 {form 1} = complex of DAF-2_p {phosphorylated}, DAF-2_p {phosphorylated}
References, PMID: 17988211, 18226095, 19159343
Followed by: step 6, step 3

Reaction 3: Binding
DAF-2 {form 1} [integral component of plasma membrane] + IST-1 [cytosol] → DAF-2:IST-1 {form 1} [plasma membrane]
Where:
  DAF-2:IST-1 {form 1} = complex of DAF-2 {form 1}, IST-1
References, PMID: 12393910, 18226095, 19159343
Followed by: step 4

Reaction 4: Phosphorylation reaction
IST-1 → IST-1_p {phosphorylated}
Takes place in: extrinsic component of cytoplasmic side of plasma membrane
Enzyme or catalyst: DAF-2 {form 1} [integral component of plasma membrane]
References, PMID: 12393910
Followed by: step 5

Reaction 5: Binding
IST-1_p {phosphorylated} [extrinsic component of cytoplasmic side of plasma membrane] + cePI3K [cytosol] → DAF-2:IST-1_p:cePI3K [plasma membrane]
Where:
  cePI3K = complex of AGE-1, AAP-1
  DAF-2:IST-1_p:cePI3K = complex of cePI3K, DAF-2 {form 1}, IST-1_p {phosphorylated}
References, PMID: 12393910, 18226095, 19159343

Reaction 6: Binding
DAF-2 {form 1} [integral component of plasma membrane] + cePI3K [cytosol] → DAF-2:cePI3K [plasma membrane]
Where:
  DAF-2:cePI3K = complex of cePI3K, DAF-2 {form 1}
References, PMID: 12393910, 17988211, 18226095, 19159343

Reaction 7: Transcription
Template: coding region (IGS_0000077) (DNA) [chromatin]
Product: mRNA (IGS_0000040) [nucleus]
References, PMID: 17419990, 15253933

Genes (sub-pathways included) (7): age-1, akt-1, daf-16, daf-2, ist-1, let-363, pdk-1
Homo sapiens genes: IGS_0000040, IGS_0000077, O44405, O76469, Q9N597